Enzyme: 4-hydroxyphenylacetate decarboxylase
EC 4.1.1.83
Class: Lyases > Carbon-carbon lyases > Carboxy-lyases
Systematic name: (4-hydroxyphenyl)acetate carboxy-lyase (4-methylphenol-forming)
Also called: p-hydroxyphenylacetate decarboxylase; p-Hpd; 4-Hpd; 4-hydroxyphenylacetate carboxy-lyase

Reaction:
  (4-hydroxyphenyl)acetate + H+ = 4-methylphenol + CO2

Reactions in KEGG:
  4-Hydroxyphenylacetate + H+ <=> 4-Cresol + CO2 (R07312)

Substrates:
  4-hydroxyphenylacetate; H+

Products:
  4-methylphenol; CO2

Comment:
  The enzyme, from the strict anaerobe Clostridium difficile, can also use (3,4-dihydroxyphenyl)acetate as a substrate, yielding 4-methylcatechol as a product. The enzyme is a glycyl radical enzyme.

Orthologs:
  4-hydroxyphenylacetate decarboxylase large subunit (hpdB, K18427)
  4-hydroxyphenylacetate decarboxylase small subunit (hpdC, K18428)

History:
  EC 4.1.1.83 created 2005

References:
  D'Ari L and Barker HA. p-Cresol formation by cell-free extracts of Clostridium difficile. Arch Microbiol 143:311-2 (1985) PMID:3938267
  Selmer T and Andrei PI. p-Hydroxyphenylacetate decarboxylase from Clostridium difficile. A novel glycyl radical enzyme catalysing the formation of p-cresol. Eur J Biochem 268:1363-72 (2001) PMID:11231288
  Andrei PI et al. Subunit composition of the glycyl radical enzyme p-hydroxyphenylacetate decarboxylase. A small subunit, HpdC, is essential for catalytic activity. Eur J Biochem 271:2225-30 (2004) PMID:15153112
